References for The Glycan Synthase, Fks1 (Fks1) Family (TC 9.B.119)

Johnson ME. and Edlind TD. (2012). Topological and mutational analysis of Saccharomyces cerevisiae Fks1. Eukaryot Cell. 11(7):952-60.
Yang, Y.M., X. Fu, F.J. Cui, L. Sun, X.Y. Zan, and W.J. Sun. (2023). Biochemical and structural characterization of a glucan synthase GFGLS2 from edible fungus Grifola frondosa to synthesize β-1, 3-glucan. Biotechnol Biofuels Bioprod 16: 163.
Zhao, C.R., Z.L. You, D.D. Chen, J. Hang, Z.B. Wang, M. Ji, L.X. Wang, P. Zhao, J. Qiao, C.H. Yun, and L. Bai. (2023). Structure of a fungal 1,3-β-glucan synthase. Sci Adv 9: eadh7820.